Bifunctional 3'-phosphoadenosine 5'-phosphosulfate synthase 1 (gene PAPSS1, UniProt O43252, HMDBP00345, locus 4q24); also called 3'-phosphoadenosine-5'-phosphosulfate synthase, APS kinase, ATP-sulfurylase, Adenosine-5'-phosphosulfate 3'-phosphotransferase, Adenylyl-sulfate kinase, Adenylylsulfate 3'-phosphotransferase, PAPS synthase 1, PAPSS 1, SAT, SK 1, SK1, Sulfate adenylate transferase, Sulfate adenylyltransferase, Sulfurylase kinase 1

Organism: Homo sapiens
Type: enzyme
EC: 2.7.7.4, 2.7.1.25
General function: Involved in ATP binding
Specific function: Bifunctional enzyme with both ATP sulfurylase and APS kinase activity, which mediates two steps in the sulfate activation pathway. The first step is the transfer of a sulfate group to ATP to yield adenosine 5'-phosphosulfate (APS), and the second step is the transfer of a phosphate group from ATP to APS yielding 3'-phosphoadenylylsulfate (PAPS: activated sulfate donor used by sulfotransferase). In mammals, PAPS is the sole source of sulfate; APS appears to be only an intermediate in the sulfate-activation pathway. Also involved in the biosynthesis of sulfated L-selectin ligands in endothelial cells.
Domains: APS_kinase (PF01583), ATP-sulfurylase (PF01747), PUA_2 (PF14306)

Reactions:
reaction R00529 (experimental data)
reaction R00509 (experimental data)
reaction R04928 (experimental data)
reaction R04929 (experimental data)

Pathways:
Purine metabolism (map00230); Selenocompound metabolism (map00450); Selenocompound metabolism (map00450); sulfate assimilation; Sulfur metabolism (map00920)

Associated metabolites:
Adenylylselenate; 3-Phosphoadenylylselenate; Pyrophosphate; Adenosine triphosphate; Adenosine phosphosulfate; Phosphoadenosine phosphosulfate; ADP; Sulfate; Phosphate; Glycerol (PMID 17139284, 17016423, 10592235); Selenocystathionine

Gene Ontology:
Biological process: sulfate assimilation; xenobiotic metabolic process; 3'-phosphoadenosine 5'-phosphosulfate biosynthetic process; skeletal system development
Cellular component: cytosol
Function: binding; sulfate adenylyltransferase activity; catalytic activity; transferase activity; transferase activity, transferring phosphorus-containing groups; kinase activity; nucleoside binding; purine nucleoside binding; adenyl nucleotide binding; adenyl ribonucleotide binding; atp binding; nucleotidyltransferase activity; adenylyltransferase activity; sulfate adenylyltransferase (atp) activity
Molecular function: sulfate adenylyltransferase (ATP) activity; adenylylsulfate kinase activity; ATP binding
Process: sulfate assimilation; sulfur metabolic process; cellular metabolic process; metabolic process

References:
PMID 15489334, PMID 9576487, PMID 9668121, PMID 9648242, PMID 10679223, PMID 9915785